Drug: Dalotuzumab (USAN)
KEGG drug D09746

Properties:
Type: Peptide Monoclonal antibody
Sequence: (A chain) QVQLQESGPG LVKPSETLSL TCTVSGYSIT GGYLWNWIRQ PPGKGLEWIG YISYDGTNNY KPSLKDRVTI SRDTSKNQFS LKLSSVTAAD TAVYYCARYG RVFFDYWGQG TLVTVSSAST KGPSVFPLAP SSKSTSGGTA ALGCLVKDYF PEPVTVSWNS GALTSGVHTF PAVLQSSGLY SLSSVVTVPS SSLGTQTYIC NVNHKPSNTK VDKRVEPKSC DKTHTCPPCP APELLGGPSV FLFPPKPKDT LMISRTPEVT CVVVDVSHED PEVKFNWYVD GVEVHNAKTK PREEQYNSTY RVVSVLTVLH QDWLNGKEYK CKVSNKALPA PIEKTISKAK GQPREPQVYT LPPSREEMTK NQVSLTCLVK GFYPSDIAVE WESNGQPENN YKTTPPVLDS DGSFFLYSKL TVDKSRWQQG NVFSCSVMHE ALHNHYTQKS LSLSPGK (B chain) DIVMTQSPLS LPVTPGEPAS ISCRSSQSIV HSNGNTYLQW YLQKPGQSPQ LLIYKVSNRL YGVPDRFSGS GSGTDFTLKI SRVEAEDVGV YYCFQGSHVP WTFGQGTKVE IKRTVAAPSV FIFPPSDEQL KSGTASVVCL LNNFYPREAK VQWKVDNALQ SGNSQESVTE QDSKDSTYSL SSTLTLSKAD YEKHKVYACE VTHQGLSSPV TKSFNRGEC (Disulfide bridge: A22-A96, A144-A200, A261-A321, A367-A425, A226-A'226, A229-A'229, B23-B93, B139-B199, A220-B219, A'220-B'219)

Efficacy:
Antineoplastic, Anti-insulin-like growth factor (IGF) 1 receptor antibody

Targets:
IGF1R (CD221)

Pathways of the targets:
Focal adhesion (hsa04510)
Adherens junction (hsa04520)
Pathways in cancer (hsa05200)

Classification:
Target-based classification of drugs > Protein kinases > Receptor tyrosine kinases (RTK) > INSR family > IGF1R (CD221)

Cross-references:
CAS: 1005389-60-5
PubChem: 124490486
